tirandamycin A (cpd35592) in ModelSEED biochemistry

formula C22H26NO7, charge -1, mass 417.458; SMILES CC(/C=C/C([O-])=C1\C(=O)CNC1=O)=C\[C@@H](C)[C@H]1OC2(C)OC(C(=O)C3O[C@@]32C)[C@@H]1C; InChIKey URGUBECARCAPRI-MATNAQEJSA-M

MetaCyc CPD-18214

Formed in:
- Acceptor + tirandamycin E <=> Donor-H2 + tirandamycin A (rxn44584)
Consumed in:
- NADPH + O2 + H+ + tirandamycin A => H2O + NADP + tirandamycin B (rxn43198, EC 1.14.13.M9)